Organism: Homo sapiens
EC: 7.2.2.-

Associated metabolites
Adenosine triphosphate; Water; ADP; Phosphate

Gene Ontology
Biological process: ATP catabolic process; cation transport; ATP biosynthetic process
Cellular component: integral to membrane
Molecular function: ATPase activity, coupled to transmembrane movement of ions, phosphorylative mechanism; ATP binding; metal ion binding

Protein: Probable cation-transporting ATPase 13A5 (gene ATP13A5, UniProt Q4VNC0, HMDBP11624, locus 3q29); also called P5-ATPase isoform 5